SynGO synapse annotation of Magi2
GO-CAM causal activity model. Organism: Rattus norvegicus.
Rationale: Fig.1 MAGI2 is localized at inhibitory synapses. Literal "We found that 32.1 ± 5.4% of S-SCAM clusters were apposed to VGAT clusters, whereas 69.8 ± 5.8% of VGAT clusters were apposed to S-SCAM clusters. We also immunostained cells with anti-gephyrin antibody (Fig. 1b, lower panel). We found that 35.4 ± 7.4% of S-SCAM clusters were co-localized with gephyrin clusters, whereas 62.7 ± 10.9% of gephyrin clusters were co-localized with S-SCAM clusters. These findings suggest that almost one-third of signals detected by anti-S-SCAM antibody arelocalized at inhibitory synapses." Fig. 8e MAGI2 colocalized with neuroligin 2 at inhibitory synapses. Literal "In the immunofluorescence of rat primary cultured hippocampal neurons, neuroligin 2 was partially overlapped with S-SCAM and b-DG" 24/5/2017 Pim - Fig.1 shows that MAGI2 is localized at inh. synapses. - Fig.8a shows direct interaction of the cytosolic MAGI2 protein with transmembrane neurologin 2. - Fig.8e shows colocalization of MAGI2 and neuroligin 2 in inhibitory synapses. Neuroligin is a known postsynapic protein of inhibitory synapses that interacts with presynaptic neurexin proteins. In conclusion, via PPI and colocalization with neuroligin 2 a postsynaptic localization of MAGI2 is evidenced. Since MAGI2 interacts with the TM neuroligin protein the membrane association type is "extrinsic component....". Experimental description: Experiment of immunohistochemistry are made in rat. Literal from M&M "Hippocampal neuron cultures were obtained from rat embryonic day-18 (E18) embryos as described previously (Goslin and Banker 1991)". Fig.8: "Co-localization of S-SCAM, β-DG and neuroligin 2 at inhibitory synapses. Rat primary cultured hippocampal neurons were immunostained with rabbit anti-S-SCAM (14-64), ...." (rat neurons, endogenous protein is investigated)

Annotated activities:
1. activity of Magi2 [cell-based assay, confocal microscopy, immunodetection assay: PMID 17059560]
   occurs in: extrinsic component of postsynaptic membrane (part of GABA-ergic synapse (part of hippocampal formation)) [PMID 17059560]

Gene products: Magi2